Representative flavonoids and stilbenoids in M
Functional characterization of key enzymes involved in the biosynthesis of distinctive flavonoids and stilbenoids in Morus notabilis. Meng-Wen Hu, et al. Hortic Res. 2025 Oct;12(10). PMC12528653, F1

Representative flavonoids and stilbenoids in M. notabilis. (A) Structure of representative flavonoids and stilbenoids. (B) The proposed biosynthetic pathway of flavonoids and stilbenoids in M. notabilis

Candidate Homo sapiens genes, from OCR of the figure and alias matching: STS
